Organism: Homo sapiens

Steps (the source gives no order; links and order are inferred where one step's product is used by another):

(1) Transport
Moves between compartments (not named in the source): FOXO3
PMID: 19258007
Next: step 2

(2) Phosphorylation
Reaction: FOXO3 → FOXO3 {phosphorylated} [cytoplasm]

(3) Binding
Participants: KIT, SOCS4
PMID: 14707129

(4) Binding
Participants: KIT, HCK
PMID: 11071635

(5) Binding
Participants: PLCG1, KIT
PMID: 11071635, 7520444

(6) Binding
Participants: KIT, LYN
PMID: 9341198

(7) Binding
Participants: STAT5B, KIT
PMID: 10358045

(8) Binding
Participants: KIT, DOK1
PMID: 11825908

(9) Binding
Participants: KIT, STAT5A
PMID: 10358045

(10) Binding
Participants: KIT, JAK2
PMID: 8611693, 7527392

(11) Binding
Participants: WAS, ACTR2:WIPF1
Where:
  ACTR2:WIPF1 = complex of ACTR2, WIPF1
PMID: 19643989

(12) Binding
Participants: WIPF1, WAS
PMID: 19643989

(13) Binding
Participants: KIT, SPRED1
PMID: 11493923, 12646235

(14) Binding
Participants: KIT, STAT1
PMID: 9355737, 10358045

(15) Binding
Participants: KIT, PIK3R1:CRK [cytoplasm]
Where:
  PIK3R1:CRK = complex of PIK3R1, CRK
PMID: 12878163

(16) Binding
Participants: CBL, CRKL
PMID: 9092574

(17) Binding
Participants: CBL, PIK3R1:PIK3R2 [cytoplasm]
Where:
  PIK3R1:PIK3R2 = complex of PIK3R1, PIK3R2
PMID: 9092574

(18) Binding
Participants: KIT, INPP5D
PMID: 11071635

(19) Binding
Participants: CSF2RB, KIT
PMID: 15308671

(20) Binding
Participants: SOCS1, VAV1
PMID: 10022833

(21) Binding
Participants: STAT1, STAT5B
PMID: 10358045

(22) Binding
Participants: STAT1, STAT5A
PMID: 10358045

(23) Binding
Participants: SPRED2, KIT
PMID: 12646235

(24) Binding
Participants: KIT
PMID: 16470226

(25) Binding
Participants: MPDZ, KIT
PMID: 11018522

(26) Binding
Participants: KIT, CLTC
PMID: 9374546

(27) Transport
Moves between compartments (not named in the source): STAT1
PMID: 9355737, 10358045

(28) Transport
Moves between compartments (not named in the source): STAT5A
PMID: 10358045

(29) Transport
Moves between compartments (not named in the source): STAT5B
PMID: 10358045

(30) Transport
Moves between compartments (not named in the source): STAT3
PMID: 11494148, 17493588

(31) Binding
Participants: KIT, SOCS5
PMID: 14707129

(32) Binding
Participants: KITLG
PMID: 16483568

(33) Binding
Participants: HRAS, RAF1
PMID: 15308671, 7523381

(34) Binding
Participants: KIT, SRC
PMID: 7520444, 10523831

(35) Binding
Participants: GRB2, CBL
PMID: 8950973

(36) Binding
Participants: SHC1, CBL
PMID: 8950973

(37) Binding
Participants: KIT, FYN
PMID: 9038210, 9799234

(38) Binding
Participants: MITF, EP300
PMID: 9660747

(39) Binding
Participants: KIT, BTK
PMID: 15007095

(40) Binding
Participants: SRC, PIK3R1
PMID: 17275257

(41) Binding
Participants: KIT, FES
PMID: 19892014

(42) Binding
Participants: KIT, MAD2L1
PMID: 17038523

(43) Binding
Participants: KIT:JAK3 [cytoplasm], PLCG1
Where:
  KIT:JAK3 = complex of KIT, JAK3
PMID: 17554063

(44) Binding
Participants: KIT, CRKL
PMID: 9092574

(45) Binding
Participants: CBL:GRB2 [cytoplasm], KIT
Where:
  CBL:GRB2 = complex of CBL, GRB2
PMID: 17904548

(46) Binding
Participants: INPP5D:DOK1 [cytoplasm], KIT
Where:
  INPP5D:DOK1 = complex of INPP5D, DOK1
PMID: 11071635

(47) Binding
Participants: KIT, PLCG1:DOK1 [cytoplasm]
Where:
  PLCG1:DOK1 = complex of PLCG1, DOK1
PMID: 11071635

(48) Transport
Moves between compartments (not named in the source): MAPK1
PMID: 10367710

(49) Binding
Participants: KIT, PIK3R1:DOK1:PIK3R2 [cytoplasm]
Where:
  PIK3R1:DOK1:PIK3R2 = complex of PIK3R1, DOK1, PIK3R2
PMID: 11071635

(50) Binding
Participants: KIT:DOK1 [cytoplasm], HCK
Where:
  KIT:DOK1 = complex of KIT, DOK1
PMID: 11071635

(51) Binding
Participants: RASA1, KIT:DOK1 [cytoplasm]
PMID: 11071635

(52) Binding
Participants: CRKL, KIT:DOK1 [cytoplasm]
PMID: 11071635

(53) Binding
Participants: KIT, YES1:DOK1 [cytoplasm]
Where:
  YES1:DOK1 = complex of YES1, DOK1
PMID: 11071635

(54) Binding
Participants: LYN, DOK1
PMID: 11071635

(55) Binding
Participants: KIT, IL7R
PMID: 17554063

(56) Binding
Participants: KIT, SH2B3
PMID: 14612394

(57) Binding
Participants: CBL:CRKL:PIK3R2 [cytoplasm], KIT
Where:
  CBL:CRKL:PIK3R2 = complex of CBL, CRKL, PIK3R2
PMID: 9092574

(58) Binding
Participants: SOCS1, GRB2
PMID: 10022833

(59) Binding
Participants: PTPN11, GAB2
PMID: 18725415

(60) Binding
Participants: GRB2, PTPN11
PMID: 7523381

(61) Binding
Participants: KIT, CBL:CBLB [cytoplasm]
Where:
  CBL:CBLB = complex of CBL, CBLB
PMID: 15315962

(62) Binding
Participants: TNFRSF10A, BTK
PMID: 15007095

(63) Binding
Participants: KIT:CBL [cytoplasm], CRKL
Where:
  KIT:CBL = complex of KIT, CBL
PMID: 9092574

(64) Binding
Participants: PIK3R1:PIK3R2 [cytoplasm], CRKL
PMID: 9092574

(65) Binding
Participants: DOK1, FGR
PMID: 11071635

(66) Binding
Participants: GRB2, SOS1
PMID: 8950973

(67) Binding
Participants: SHC1, SOS1
PMID: 8950973

(68) Binding
Participants: KIT, CBL
PMID: 8950973

(69) Binding
Participants: BAD, AKT1
PMID: 9651683

(70) Binding
Participants: SHC1, GRB2
PMID: 7505797, 8950973

(71) Binding
Participants: KIT, PIK3CA
PMID: 7520444

(72) Binding
Participants: PIK3R1, CRK
PMID: 12878163

(73) Binding
Participants: KIT, KITLG
PMID: 7680037

(74) Binding
Participants: STAT5B, STAT5A
PMID: 10358045

(75) Binding
Participants: TEC, SHC1:KIT [cytoplasm]
Where:
  SHC1:KIT = complex of SHC1, KIT
PMID: 11825908

(76) Binding
Participants: TEC, KIT
PMID: 7526158

(77) Binding
Participants: TEC:DOK1 [cytoplasm], LYN
Where:
  TEC:DOK1 = complex of TEC, DOK1
PMID: 11071635

(78) Binding
Participants: KIT, TEC:LYN:DOK1 [cytoplasm]
Where:
  TEC:LYN:DOK1 = complex of TEC, LYN, DOK1
PMID: 11071635, 11825908

(79) Binding
Participants: PLCG1, DOK1
PMID: 11071635, 7536744

(80) Binding
Participants: DOK1, PIK3R1:PIK3R2 [cytoplasm]
PMID: 11071635

(81) Binding
Participants: SHC1, DOK1
PMID: 11071635

(82) Binding
Participants: KIT, PTPN11
PMID: 9528781

(83) Binding
Participants: HCK, DOK1
PMID: 11071635

(84) Binding
Participants: KIT, PTPN6
PMID: 7684496, 9528781

(85) Binding
Participants: SRC, DOK1
PMID: 11071635

(86) Binding
Participants: KIT, PIK3R1:PIK3R2 [cytoplasm]
PMID: 7509796

(87) Binding
Participants: RASA1, DOK1
PMID: 11071635

(88) Binding
Participants: YES1, DOK1
PMID: 11071635

(89) Binding
Participants: CRKL, DOK1
PMID: 11071635

(90) Binding
Participants: FES, DOK1
PMID: 11071635

(91) Binding
Participants: KIT, CBLB
PMID: 15315962

(92) Binding
Participants: KIT, CBLB:SH3KBP1 [cytoplasm]
Where:
  CBLB:SH3KBP1 = complex of CBLB, SH3KBP1
PMID: 12177062

(93) Binding
Participants: ABL1, DOK1
PMID: 11071635

(94) Binding
Participants: INPP5D, DOK1
PMID: 11071635

(95) Binding
Participants: KIT, GRAP
PMID: 8647802

(96) Binding
Participants: AKT1, GRB10
PMID: 11809791

(97) Binding
Participants: KIT, GRB2
PMID: 10377264, 7520444, 8647802

(98) Binding
Participants: GRB7, KIT
PMID: 10377264

(99) Binding
Participants: KIT, SOCS6
PMID: 14707129

(100) Binding
Participants: KIT, GRB10
PMID: 11809791

(101) Transport
Moves between compartments (not named in the source): DOK1
PMID: 11825908

(102) Binding
Participants: KIT, PIK3R1
PMID: 17275257, 12878163, 7520444, 18725415, 9092574

(103) Binding
Participants: KIT, PTPRU
PMID: 10397721

(104) Binding
Participants: KIT, MATK
PMID: 7536744, 9038210

(105) Binding
Participants: KIT, EPOR
PMID: 7545788

(106) Binding
Participants: RASA1, KIT
PMID: 11071635

(107) Binding
Participants: KIT, STAP1
PMID: 10679268

(108) Binding
Participants: KIT, SOCS1
PMID: 10022833, 14707129

(109) Binding
Participants: KIT, SH2B2
PMID: 12444928

(110) Phosphorylation
Reaction: DOK1 → DOK1 {phosphorylated} [cytoplasm]

(111) Phosphorylation
Reaction: MAP2K1 → MAP2K1 {O-phospho-L-serine at 218, O-phospho-L-serine at 222} [cytoplasm]

(112) Phosphorylation
Reaction: KIT → KIT {O4'-phospho-L-tyrosine at 900} [cytoplasm]
Catalysed by: SRC
PMID: 12878163

(113) Phosphorylation
Reaction: KIT → KIT {O-phospho-L-serine at 746, O-phospho-L-serine at 741} [cytoplasm]
Catalysed by: PRKCA
PMID: 7539802, 7693453

(114) Phosphorylation
Reaction: GSK3A → GSK3A {phosphorylated} [cytoplasm]
Catalysed by: AKT1
PMID: 15542837

(115) Phosphorylation
Reaction: PIK3R1 → PIK3R1 {phosphorylated} [cytoplasm]
Catalysed by: KIT
PMID: 15308671, 7520444

(116) Phosphorylation
Reaction: STAT5A → STAT5A {phosphorylated} [cytoplasm]
Catalysed by: KIT
PMID: 10358045

(117) Phosphorylation
Reaction: STAT5B → STAT5B {phosphorylated} [cytoplasm]

(118) Phosphorylation
Reaction: RPS6 → RPS6 {O-phospho-L-serine at 236, O-phospho-L-serine at 235}

(119) Phosphorylation
Reaction: DOK3 → DOK3 {phosphorylated} [cytoplasm]

(120) Phosphorylation
Reaction: LYN → LYN {O4'-phospho-L-tyrosine at 417} [cytoplasm]

(121) Phosphorylation
Reaction: KIT → KIT {O4'-phospho-L-tyrosine at 936, O4'-phospho-L-tyrosine at 703} [cytoplasm]
Catalysed by: KIT
PMID: 10377264, 7509796

(122) Phosphorylation
Reaction: TEC → TEC {phosphorylated} [cytoplasm]

(123) Phosphorylation
Reaction: PTPRU → PTPRU {phosphorylated} [cytoplasm]

(124) Phosphorylation
Reaction: MSN → MSN {phosphorylated}

(125) Phosphorylation
Reaction: RAB7A → RAB7A {phosphorylated}

(126) Ubiquitination
Reaction: MITF → MITF {ubiquitinated lysine}

(127) Phosphorylation
Reaction: LYN → LYN {phosphorylated} [cytoplasm]
Catalysed by: LYN
PMID: 9341198

(128) Phosphorylation
Reaction: JAK3 → JAK3 {phosphorylated} [cytoplasm]

(129) Phosphorylation
Reaction: WAS → WAS {phosphorylated} [cytoplasm]

(130) Phosphorylation
Reaction: MTOR → MTOR {O-phospho-L-serine at 2448} [cytoplasm]

(131) Phosphorylation
Reaction: RPS6KB1 → RPS6KB1 {O-phospho-L-threonine at 390} [cytoplasm]

(132) Phosphorylation
Reaction: PAK1 → PAK1 {phosphorylated} [cytoplasm]

(133) Phosphorylation
Reaction: STAT5B → STAT5B {phosphorylated} [cytoplasm]
Catalysed by: KIT
PMID: 10358045

(134) Phosphorylation
Reaction: LAT → LAT {O4'-phospho-L-tyrosine at 200} [cytoplasm]

(135) Phosphorylation
Reaction: MITF → MITF {O-phospho-L-serine at 73} [Nucleus]
Catalysed by: MAPK1
PMID: 9440696, 10673502

(136) Phosphorylation
Reaction: PTPN11 → PTPN11 {phosphorylated} [cytoplasm]

(137) Phosphorylation
Reaction: KIT → KIT {phosphorylated} [cytoplasm]
Catalysed by: LYN
PMID: 11825908

(138) Phosphorylation
Reaction: CRK → CRK {phosphorylated} [cytoplasm]

(139) Phosphorylation
Reaction: MAPK1 → MAPK1 {phosphorylated} [cytoplasm]

(140) Phosphorylation
Reaction: SKAP2 → SKAP2 {phosphorylated} [cytoplasm]

(141) Ubiquitination
Reaction: KIT → KIT {ubiquitinated lysine} [cytoplasm]

(142) Phosphorylation
Reaction: KIT → KIT {phosphorylated} [cytoplasm]
Catalysed by: PRKCB
PMID: 7693453

(143) Phosphorylation
Reaction: DOK2 → DOK2 {phosphorylated} [cytoplasm]

(144) Phosphorylation
Reaction: PLCG1 → PLCG1 {O4'-phospho-L-tyrosine at 783} [cytoplasm]

(145) Phosphorylation
Reaction: WIPF1 → WIPF1 {phosphorylated} [cytoplasm]

(146) Phosphorylation
Reaction: EIF4EBP1 → EIF4EBP1 {O-phospho-L-threonine at 46, O-phospho-L-threonine at 37} [Nucleus]

(147) Phosphorylation
Reaction: CDK2 → CDK2 {phosphorylated}

(148) Phosphorylation
Reaction: ELK1 → ELK1 {phosphorylated}
Catalysed by: MAPK1
PMID: 15542837

(149) Phosphorylation
Reaction: NFATC2 → NFATC2 {O-phospho-L-serine at 53}

(150) Phosphorylation
Reaction: SPRED1 → SPRED1 {phosphorylated} [cytoplasm]
Catalysed by: KIT
PMID: 12646235

(151) Phosphorylation
Reaction: FES → FES {phosphorylated} [cytoplasm]
Catalysed by: FYN
PMID: 19892014

(152) Phosphorylation
Reaction: SPRED2 → SPRED2 {phosphorylated} [cytoplasm]
Catalysed by: KIT
PMID: 12646235

(153) Phosphorylation
Reaction: G3BP1 → G3BP1 {phosphorylated} [cytoplasm]

(154) Phosphorylation
Reaction: MAPK3 → MAPK3 {O-phospho-L-threonine at 202, O4'-phospho-L-tyrosine at 204} [cytoplasm]

(155) Phosphorylation
Reaction: ACTR2 → ACTR2 {phosphorylated} [cytoplasm]

(156) Phosphorylation
Reaction: ATF2 → ATF2 {O-phospho-L-threonine at 71} [cytoplasm]

(157) Phosphorylation
Reaction: SHC1 → SHC1 {phosphorylated} [cytoplasm]

(158) Phosphorylation
Reaction: VAV1 → VAV1 {phosphorylated} [cytoplasm]

(159) Phosphorylation
Reaction: VAV1 → VAV1 {phosphorylated} [cytoplasm]
Catalysed by: KIT
PMID: 10022833

(160) Phosphorylation
Reaction: GSK3B → GSK3B {O4'-phospho-L-tyrosine at 216, O-phospho-L-serine at 9}

(161) Phosphorylation
Reaction: RAF1 → RAF1 {phosphorylated} [cytoplasm]

(162) Phosphorylation
Reaction: FYB (FYB1) → FYB (FYB1) {phosphorylated} [cytoplasm]

(163) Phosphorylation
Reaction: GYS1 → GYS1 {O-phospho-L-serine at 641} [cytoplasm]

(164) Phosphorylation
Reaction: EZR → EZR {phosphorylated}

(165) Phosphorylation
Reaction: MAPK12 → MAPK12 {phosphorylated} [cytoplasm]

(166) Phosphorylation
Reaction: STAT1 → STAT1 {O4'-phospho-L-tyrosine at 701} [cytoplasm]

(167) Phosphorylation
Reaction: PLCG2 → PLCG2 {phosphorylated} [cytoplasm]

(168) Phosphorylation
Reaction: ELK1 → ELK1 {phosphorylated}
Catalysed by: MAPK3
PMID: 15542837

(169) Phosphorylation
Reaction: BTK → BTK {O4'-phospho-L-tyrosine at 223} [cytoplasm]

(170) Phosphorylation
Reaction: FYN → FYN {phosphorylated} [cytoplasm]

(171) Phosphorylation
Reaction: AKT1 → AKT1 {O-phospho-L-serine at 473, O-phospho-L-threonine at 308} [cytoplasm]

(172) Phosphorylation
Reaction: KIT → KIT {phosphorylated}
Catalysed by: FYN
PMID: 12374739

(173) Phosphorylation
Reaction: RELA → RELA {O-phospho-L-serine at 536}

(174) Phosphorylation
Reaction: PIK3R2 → PIK3R2 {phosphorylated} [cytoplasm]
Catalysed by: KIT
PMID: 15308671, 7520444

(175) Phosphorylation
Reaction: CBLB → CBLB {phosphorylated} [cytoplasm]

(176) Phosphorylation
Reaction: FOXO3 → FOXO3 {O-phospho-L-serine at 253}
Catalysed by: AKT1
PMID: 15855272

(177) Phosphorylation
Reaction: STAT1 → STAT1 {phosphorylated} [cytoplasm]
Catalysed by: KIT
PMID: 9355737

(178) Phosphorylation
Reaction: MITF → MITF {O-phospho-L-serine at 409} [cytoplasm]
Catalysed by: RPS6KA1
PMID: 10673502, 15572665

(179) Phosphorylation
Reaction: RASA1 → RASA1 {phosphorylated} [cytoplasm]

(180) Phosphorylation
Reaction: MAPK1 → MAPK1 {O-phospho-L-serine at 202, O4'-phospho-L-tyrosine at 205} [cytoplasm]

(181) Phosphorylation
Reaction: KIT → KIT {O4'-phospho-L-tyrosine at 823, O4'-phospho-L-tyrosine at 730, O4'-phospho-L-tyrosine at 703, O4'-phospho-L-tyrosine at 721} [cytoplasm]

(182) Phosphorylation
Reaction: BAD → BAD {O-phospho-L-serine at 136} [cytoplasm]
Catalysed by: AKT1
PMID: 9651683

(183) Phosphorylation
Reaction: RDX → RDX {phosphorylated}

(184) Phosphorylation
Reaction: GAB2 → GAB2 {O4'-phospho-L-tyrosine at 453} [cytoplasm]

(185) Phosphorylation
Reaction: MAPK14 → MAPK14 {O4'-phospho-L-tyrosine at 182, O-phospho-L-threonine at 180} [Nucleus]

(186) Phosphorylation
Reaction: DOK1 → DOK1 {phosphorylated} [cytoplasm]
Catalysed by: TEC
PMID: 11071635, 11825908

(187) Phosphorylation
Reaction: MAP2K2 → MAP2K2 {O-phospho-L-serine at 226, O-phospho-L-serine at 222} [cytoplasm]

(188) Phosphorylation
Reaction: DOK1 → DOK1 {phosphorylated} [cytoplasm]
Catalysed by: LYN
PMID: 11071635, 11825908

(189) Phosphorylation
Reaction: SRC → SRC {O4'-phospho-L-tyrosine at 419, O4'-phospho-L-tyrosine at 530} [cytoplasm]

(190) Phosphorylation
Reaction: PLCG1 → PLCG1 {phosphorylated} [cytoplasm]

(191) Phosphorylation
Reaction: CBL → CBL {phosphorylated} [cytoplasm]

(192) Phosphorylation
Reaction: PIK3R1 → PIK3R1 {phosphorylated} [cytoplasm]

(193) Phosphorylation
Reaction: KIT → KIT {O4'-phospho-L-tyrosine at 823, O4'-phospho-L-tyrosine at 568, O4'-phospho-L-tyrosine at 936, O4'-phospho-L-tyrosine at 703, O4'-phospho-L-tyrosine at 721} [cytoplasm]

(194) Phosphorylation
Reaction: STAT3 → STAT3 {phosphorylated} [cytoplasm]

(195) Phosphorylation
Reaction: GRB2 → GRB2 {phosphorylated} [cytoplasm]

(196) Phosphorylation
Reaction: JUN → JUN {O-phospho-L-serine at 73}

(197) Phosphorylation
Reaction: JAK2 → JAK2 {phosphorylated} [cytoplasm]

(198) Phosphorylation
Reaction: FER → FER {phosphorylated} [cytoplasm]

(199) Phosphorylation
Reaction: MAPK8 → MAPK8 {O4'-phospho-L-tyrosine at 185, O-phospho-L-threonine at 183} [cytoplasm]

(200) Phosphorylation
Reaction: STAT5A → STAT5A {O4'-phospho-L-tyrosine at 694} [cytoplasm]

Genes (104): ABL1, ACTR2, AKT1, ATF2, BAD, BTK, CBL, CBLB, CDK2, CLTC, CRK, CRKL, CSF2RB, DOK1, DOK2, DOK3, EIF4EBP1, ELK1, EP300, EPOR, EZR, FER, FES, FGR, FOXO3, FYB1, FYN, G3BP1, GAB2, GRAP, GRB10, GRB2, GRB7, GSK3A, GSK3B, GYS1, HCK, HRAS, IL7R, INPP5D, JAK2, JAK3, JUN, KIT, KITLG, LAT, LYN, MAD2L1, MAP2K1, MAP2K2, MAPK1, MAPK12, MAPK14, MAPK3, MAPK8, MATK, MITF, MPDZ, MSN, MTOR, NFATC2, PAK1, PIK3CA, PIK3R1, PIK3R2, PLCG1, PLCG2, PRKCA, PRKCB, PTPN11, PTPN6, PTPRU, RAB7A, RAF1, RASA1, RDX, RELA, RPS6, RPS6KA1, RPS6KB1, SH2B2, SH2B3, SH3KBP1, SHC1, SKAP2, SOCS1, SOCS4, SOCS5, SOCS6, SOS1, SPRED1, SPRED2, SRC, STAP1, STAT1, STAT3, STAT5A, STAT5B, TEC, TNFRSF10A, VAV1, WAS, WIPF1, YES1

Pathway: KitReceptor
NetPath (Pathway Commons 12)